Ligand: JAK1
Organism: Homo sapiens
Protein name: Tyrosine-protein kinase JAK1

Receptors in cell-cell communication lists:
1. EGFR (Epidermal growth factor receptor): listed by Cellinker (via LIANA)
2. IFNAR1 (Interferon alpha/beta receptor 1): listed by Cellinker (via LIANA)
3. IFNAR2 (Interferon alpha/beta receptor 2): listed by Cellinker (via LIANA)